# Polyporic acid
KEGG compound C23049
Also called: 2,5-Dihydroxy-3,6-diphenylcyclohexa-2,5-diene-1,4-dione

[Properties]
* Formula: C18H12O4
* Exact mass: 292.0736
* Mol weight: 292.28

[Reactions]
* 2 ATP + 2 Phenylpyruvate <=> 2 AMP + 2 Diphosphate + Polyporic acid (R13509, EC 6.4.1.11)
* ATP + Phenylpyruvate + 3-Pheny-2-oxopropanoyl-[pcp] <=> AMP + Diphosphate + Polyporic acid + Peptidyl-carrier protein (R13511, EC 6.4.1.11)

[Pathways]
* Phenylalanine metabolism (map00360)

[Cross-references]
* CAS: 548-59-4
* PubChem: 513131700
